dibenzothiazyl disulfide
Bos taurus, Comparative Toxicogenomics Database, MeSH C028000

Interactions in context:
- ALB protein binds to and results in increased reduction of dibenzothiazyl disulfide (PMID 17630704)
